An enzyme

Reaction
  cholesteryl-beta-D-glucoside + H2O = D-glucose + cholesterol

Reactions in KEGG
  Cholesteryl-beta-D-glucoside + H2O <=> Cholesterol + D-Glucose (R01460)

Substrates
  cholesteryl-beta-D-glucoside; H2O

Products
  D-glucose; cholesterol

Name of this enzyme: steryl-beta-glucosidase
EC 3.2.1.104
Class: Hydrolases > Glycosylases > Glycosidases, i.e. enzymes that hydrolyse O- and S-glycosyl compounds
Systematic name: cholesteryl-beta-D-glucoside glucohydrolase

Comment
  Acts on glucosides of cholesterol and sitosterol, but not on some related sterols such as coprostanol.

History
  EC 3.2.1.104 created 1984

References
  Kalinowska M and Wojciechowski ZA. Purification and some properties of steryl beta-D-glucoside hydrolase from Sinapis alba seedlings. Phytochemistry 17:1533-1537 (1978)
